Organism: Homo sapiens
Source: CellChatDB v2

Ligand -> receptor pairs (+ joins subunits):
- COL3A1 -> ADGRG1 (cell-cell contact; PMID 31462748)
- GAST -> ADGRG1 (cell-cell contact; PMID 31462748)
- TGM2 -> ADGRG1 (cell-cell contact; PMID 31462748)
- COL4A1 -> ADGRG6 (cell-cell contact; PMID 31462748)
- COL4A2 -> ADGRG6 (cell-cell contact; PMID 31462748)
- COL4A3 -> ADGRG6 (cell-cell contact; PMID 31462748)
- COL4A4 -> ADGRG6 (cell-cell contact; PMID 31462748)
- COL4A5 -> ADGRG6 (cell-cell contact; PMID 31462748)
- COL4A6 -> ADGRG6 (cell-cell contact; PMID 31462748)
- LAMA2 -> ADGRG6 (cell-cell contact; PMID 31462748)
- PRNP -> ADGRG6 (cell-cell contact; PMID 31462748)

Ligand-side genes: COL3A1 (Collagen alpha-1(III) chain); COL4A1 (Collagen alpha-1(IV) chain); COL4A2 (Collagen alpha-2(IV) chain); COL4A3 (Collagen alpha-3(IV) chain); COL4A4 (Collagen alpha-4(IV) chain); COL4A5 (Collagen alpha-5(IV) chain); COL4A6 (Collagen alpha-6(IV) chain); GAST (Gastrin); LAMA2 (Laminin subunit alpha-2); PRNP (Alternative prion protein); TGM2 (Protein-glutamine gamma-glutamyltransferase 2)
Receptor genes: ADGRG1 (Adhesion G protein-coupled receptor G1); ADGRG6 (Adhesion G protein-coupled receptor G6)

Signalling family: ADGRG signalling